FCF2 (SGD:S000004041)
GO-CAM causal activity model. Organism: Saccharomyces cerevisiae S288C.

Annotated activities:
- FCF2 acts in endonucleolytic cleavage in ITS1 to separate SSU-rRNA from 5.8S rRNA and LSU-rRNA from tricistronic rRNA transcript (SSU-rRNA, 5.8S rRNA, LSU-rRNA) [PMID 16762320]
- FCF2 acts in endonucleolytic cleavage to generate mature 5'-end of SSU-rRNA from (SSU-rRNA, 5.8S rRNA, LSU-rRNA) [PMID 16762320]
- FCF2 acts in endonucleolytic cleavage in 5'-ETS of tricistronic rRNA transcript (SSU-rRNA, 5.8S rRNA, LSU-rRNA) [PMID 16762320]
- FCF2 has no recorded molecular function [GO_REF:0000015]
Other statements:
- FCF2 (located in nucleolus) [PMID 14690591]
- FCF2 (located in nucleus) [PMID 14690591]